PIK3R1 (phosphoinositide-3-kinase regulatory subunit 1) (part 2 of 3)
Homo sapiens, CollecTRI2

Regulator class: candidate transcription cofactor
Content: signed links from curated resources and from text mining of abstracts (ExTRI2); counts in brackets are statements of an increase or a decrease

Activated targets, continued:
- KDR: ExTRI2 (3 up, 1 down); PMID 22796052, 26201021, 27884759, 28859902
- KIT: ExTRI2 (5 up, 1 down); PMID 1370584, 25594040, 29467020, 32082541, 9092574
- KLF8: ExTRI2; PMID 18353772
- KLK3 (kallikrein related peptidase 3): ExTRI2; PMID 22016349
- KLRK1: ExTRI2; PMID 11777960
- KMT2A: ExTRI2 (2 up, 0 down); PMID 19318494
- KRAS: ExTRI2; PMID 12871951, 36799263
- KRT10: ExTRI2; PMID 21663621
- KRT18: ExTRI2; PMID 16339203
- LASP1: ExTRI2; PMID 15940254
- LCK: ExTRI2; PMID 9092570
- LCN2: ExTRI2 (2 up, 1 down); PMID 19056725, 18852336, 21216818, 26259977
- LDLR: ExTRI2 (3 up, 0 down); PMID 14514640, 10627507, 11416012
- LEF1: ExTRI2; PMID 22436613
- LEP: ExTRI2 (3 up, 2 down); PMID 19254925, 22771801, 25312721, 15353177, 17016694, 15331535, 24058635, 18501893
- LETMD1: ExTRI2; PMID 16949218
- LGALS1: ExTRI2 (2 up, 0 down); PMID 24928277, 23340048
- LGALS3: ExTRI2; PMID 21821001, 24436012
- LGALS9: ExTRI2; PMID 17449641
- LHCGR: ExTRI2 (4 up, 1 down); PMID 16943418, 18596044, 19464346
- LIF: ExTRI2; PMID 28676452
- LOX: ExTRI2; PMID 28951129
- LPAR1: ExTRI2; PMID 16109476
- LRRC59: ExTRI2; PMID 11466212
- LYN: ExTRI2; PMID 23583449
- MADCAM1: ExTRI2; PMID 15483224
- MAF: ExTRI2; PMID 34285131
- MAFA: ExTRI2; PMID 23595988
- MAP2K5: ExTRI2; PMID 15381709
- MAP2K7: ExTRI2 (2 up, 0 down); PMID 10964724, 10066754, 10380914, 10620708
- MAP3K10 (mitogen-activated protein kinase kinase kinase 10): ExTRI2; PMID 27894404, 10799549, 11714830, 9973250
- MAP3K14: ExTRI2; PMID 11279241, 15799971
- MAPK1: ExTRI2 (47 up, 4 down); PMID 14667935, 15344880, 12871951, 8654435, 15339911, 19136710, 11818455, 19286672 and 37 more
- MAPK3 (mitogen-activated protein kinase 3): ExTRI2 (7 up, 0 down); PMID 11695994, 12648218, 16128807, 10659996, 9920505, 10576564
- MAPK7: ExTRI2 (2 up, 0 down); PMID 15381709, 27339033
- MAPK8: ExTRI2 (17 up, 7 down); PMID 10206340, 17283057, 9878764, 19276385, 16760468, 15056283, 12648218, 12631284 and 12 more
- MAPK9: ExTRI2; PMID 10748058
- MAPT: ExTRI2 (2 up, 0 down); PMID 35777535, 25089827
- MAT1A: ExTRI2; PMID 18041713
- MAT2B: ExTRI2; PMID 20043323
- MCL1: ExTRI2 (10 up, 0 down); PMID 11368774, 18036649, 10454566, 18552129, 11390502, 24263101, 19407827, 26876933 and 3 more
- MDM2: ExTRI2 (2 up, 0 down); PMID 16376339, 23238568, 12401524, 34826438
- MEF2A: ExTRI2; PMID 15084602, 12663654
- MGMT: ExTRI2; PMID 23175182
- MIF (macrophage migration inhibitory factor): ExTRI2; PMID 38111913
- MIR134: ExTRI2; PMID 25482448
- MIR190A: ExTRI2; PMID 31401412
- MIR221: ExTRI2; PMID 26482612
- MIR326: ExTRI2; PMID 27871300
- MIR486-1: ExTRI2; PMID 20142475
- MMP1: ExTRI2 (3 up, 0 down); PMID 28587781, 19561517, 22442164
- MMP12: ExTRI2 (3 up, 0 down); PMID 12622720, 16359550
- MMP13: ExTRI2 (9 up, 1 down); PMID 19038372, 15246963, 26558633, 28587781, 17208315, 36260652, 21959927, 25659655 and 2 more
- MMP14: ExTRI2 (11 up, 4 down); PMID 18206415, 31401412, 22242160, 22893718, 15297252, 15279711, 20629539, 30270322 and 5 more
- MMP16 (matrix metallopeptidase 16): ExTRI2; PMID 30816208
- MMP2: ExTRI2 (29 up, 4 down); PMID 12805379, 15220345, 15358140, 17412577, 17666398, 26756739, 15677464, 27035160 and 23 more
- MMP3: ExTRI2 (4 up, 0 down); PMID 18571835, 26302720, 12051699, 23328930, 19682436
- MMP7: ExTRI2 (5 up, 0 down); PMID 28586035, 25085584, 29845775, 21264526, 23801416
- MMP9: ExTRI2 (37 up, 3 down); PMID 16288746, 19272186, 16732316, 17601710, 16882662, 21882397, 27573026, 17412577 and 36 more
- MRC1: ExTRI2; PMID 16081790
- MSLN: ExTRI2; PMID 9578616
- MSN: ExTRI2; PMID 15047866, 30008902
- MSR1: ExTRI2 (3 up, 0 down); PMID 11597931, 22687273
- MTDH: ExTRI2 (2 up, 0 down); PMID 17088530, 17704808, 19940250, 17563745
- MTFP1: ExTRI2 (2 up, 0 down); PMID 15155745
- MTOR: ExTRI2 (24 up, 1 down); PMID 28628306, 21826537, 30497511, 15593048, 23162107, 14770419, 11504908, 17255101 and 62 more
- MTR: ExTRI2; PMID 14745455
- MUC1: ExTRI2 (3 up, 0 down); PMID 18154934
- MUC4: ExTRI2; PMID 14583090
- MUC5AC: ExTRI2 (4 up, 0 down); PMID 24048786, 34018452, 24583134, 19556605
- MUC5B: ExTRI2; PMID 19556605
- MYB: ExTRI2 (2 up, 0 down); PMID 33850634, 15927960
- MYC (MYC proto-oncogene, bHLH transcription factor): ExTRI2 (12 up, 3 down); PMID 24508371, 29527004, 25378227, 15607540, 28275050, 11483613, 29669022, 18463697 and 9 more
- MYLK: ExTRI2 (2 up, 0 down); PMID 14693670, 24722483
- MYOCD: ExTRI2; PMID 21402709
- MYOD1: ExTRI2 (2 up, 0 down); PMID 11121430
- MYOG (myogenin): ExTRI2 (3 up, 0 down); PMID 10973962, 9849961, 15084602
- NAMPT: ExTRI2 (5 up, 0 down); PMID 19389835, 30799084, 16736128
- NCF2: ExTRI2; PMID 27049833
- NCF4: ExTRI2; PMID 27049833
- NEDD4 (NEDD4 E3 ubiquitin protein ligase): ExTRI2; PMID 18307411
- NEUROG1: ExTRI2; PMID 16136056
- NEUROG3: ExTRI2; PMID 23595988
- NFAT5: ExTRI2 (2 up, 0 down); PMID 28356704, 16728507
- NFATC4: ExTRI2 (2 up, 0 down); PMID 23390317, 17242187
- NFE2L2: ExTRI2 (9 up, 0 down); PMID 28849040, 38148554, 21438539, 24567396, 31885775, 31891690, 18458092, 31056260 and 3 more
- NFKB1: ExTRI2; PMID 23337518
- NFKBIA: ExTRI2; PMID 22753407
- NGF: ExTRI2 (2 up, 0 down); PMID 17992191, 17577630
- NKX2-5: ExTRI2; PMID 21402709, 17258200
- NOS1: ExTRI2 (2 up, 0 down); PMID 19726747, 17351066
- NOS2: ExTRI2 (19 up, 4 down); PMID 16687394, 10229863, 10788611, 17935739, 20451669, 12031712, 12243747, 15153523 and 15 more
- NOS3: ExTRI2 (72 up, 1 down); PMID 15375508, 11901050, 15091107, 16497987, 15240653, 20404222, 16545819, 25460366 and 54 more
- NOTCH1: ExTRI2 (2 up, 0 down); PMID 17922104, 36593298
- NOX1: ExTRI2 (4 up, 0 down); PMID 15710429, 18957266
- NOX4: ExTRI2 (2 up, 1 down); PMID 23824914, 32555397, 19036873
- NPPA: ExTRI2 (4 up, 0 down); PMID 12796566, 25451332, 24177599
- NPR3: ExTRI2; PMID 27101299
- NQO1: ExTRI2 (4 up, 0 down); PMID 31056260, 11274155, 14522084, 22964642
- NR1H3: ExTRI2 (2 up, 0 down); PMID 18327405, 22641099
- NR1I2: ExTRI2; PMID 17639045
- NR4A3: ExTRI2; PMID 19720740
- NRP1: ExTRI2 (2 up, 0 down); PMID 12618892, 12910515
- NSFL1C: ExTRI2; PMID 19942291
- NT5E: ExTRI2 (2 up, 0 down); PMID 10229870, 37611643, 18641267
- NTRK1: ExTRI2; PMID 16914291
- NUCLEOLIN: ExTRI2 (3 up, 0 down); PMID 26918608
- OCLN: ExTRI2; PMID 30152859, 14500730
- OCM: ExTRI2; PMID 35394873
- ODAM: ExTRI2; PMID 34787682
- ODC1: ExTRI2 (2 up, 0 down); PMID 9367837
- OSTN: ExTRI2; PMID 17950246
- PAK1: ExTRI2 (6 up, 0 down); PMID 11382770, 9553116, 20517637, 18054038, 16418572, 14575865, 12181358
- PAK2: ExTRI2 (2 up, 0 down); PMID 16867995, 15908432
- PAK3: ExTRI2; PMID 22592532
- PAX4: ExTRI2; PMID 15596543
- PCNA: ExTRI2 (2 up, 0 down); PMID 28684064, 27856419
- PCSK9: ExTRI2; PMID 28232185
- PDE3B: ExTRI2 (2 up, 0 down); PMID 9727054, 15777207
- PDK1 (pyruvate dehydrogenase kinase 1): ExTRI2 (5 up, 0 down); PMID 31894307, 19605683, 31707708, 18931661, 15701816, 24952635, 11256888, 34462379 and 2 more
- PDPK1: ExTRI2 (3 up, 0 down); PMID 10567711, 10074427, 11907830
- PDX1 (pancreatic and duodenal homeobox 1): ExTRI2 (4 up, 0 down); PMID 23595988, 18339306, 11574405, 18376306
- PECAM1: ExTRI2; PMID 19219548
- PHLDA2: ExTRI2; PMID 34475057
- PIEZO2: ExTRI2; PMID 32227462
- PIGR: ExTRI2 (2 up, 0 down); PMID 17971154
- PIK3CB: ExTRI2; PMID 27049833
- PIK3R2: ExTRI2; PMID 18663744, 30912120, 12939467
- PIN1: ExTRI2 (3 up, 1 down); PMID 21573702, 24206092, 20804812
- PKN1: ExTRI2; PMID 28875501
- PLA2G4A: ExTRI2 (6 up, 0 down); PMID 21702012, 11368346, 12576304, 11445585
- PLAU: ExTRI2 (18 up, 1 down); PMID 11245436, 11689575, 21567400, 12370824, 16012053, 19030175, 12771144, 12477728 and 5 more
- PLAUR: ExTRI2; PMID 26408685
- PLCG1: ExTRI2 (8 up, 0 down); PMID 10469227, 8575075, 16525023, 12952950, 11207601, 15872086, 17242406
- PLCG2: ExTRI2 (2 up, 0 down); PMID 10432314, 12649157
- PLEK: ExTRI2 (2 up, 0 down); PMID 7559410
- PLG (plasminogen): ExTRI2; PMID 19030175
- PLK1: ExTRI2; PMID 15280449
- PLK2: ExTRI2; PMID 16443776
- PMAIP1: ExTRI2; PMID 17971907
- POLI: ExTRI2; PMID 14688273
- POMC: ExTRI2 (6 up, 0 down); PMID 19759305, 29289646, 24990862, 19819947, 20620997, 27689001, 26375425
- PON2: ExTRI2 (2 up, 0 down); PMID 18020951
- POSTN: ExTRI2 (3 up, 0 down); PMID 17485602, 29342461, 29284199
- POU3F2: ExTRI2; PMID 22988297
- PPARG: ExTRI2 (7 up, 1 down); PMID 11717164, 9886485, 32976570, 12504102, 18355828, 15504954, 16461553
- PPARGC1B: ExTRI2; PMID 21054343
- PRDX1: ExTRI2; PMID 19941984
- PRDX2: ExTRI2; PMID 21902453
- PREX1: ExTRI2; PMID 34624316, 24659802
- PRKCA: ExTRI2 (3 up, 0 down); PMID 19740326, 16942862, 15456937
- PRKCD: ExTRI2 (3 up, 1 down); PMID 16437144, 19632318, 23562842, 16095881
- PRKCE: ExTRI2 (7 up, 0 down); PMID 27051967, 11513725, 15548766, 8552594, 15082710, 10801833
- PRKCI: ExTRI2 (2 up, 0 down); PMID 22120720, 21419810, 22349071
- PRKCZ: ExTRI2 (15 up, 0 down); PMID 18701187, 9768361, 9195953, 17126402, 11440359, 18202124, 9570559, 11141077 and 9 more
- PRKDC: ExTRI2; PMID 19182393, 10207111, 9815794
- PROC: ExTRI2; PMID 19091791
- PROM1: ExTRI2; PMID 19718046
- PRRT2: ExTRI2 (3 up, 0 down); PMID 8663229, 26311153, 18755689, 15357004, 12817007, 23511975, 11440359, 10801833 and 1 more
- PTGER4: ExTRI2; PMID 16061473, 18849297, 14607241
- PTGS1: ExTRI2; PMID 20392831
- PTGS2 (prostaglandin-endoperoxide synthase 2): ExTRI2 (56 up, 5 down); PMID 15980035, 11266376, 12072439, 22998445, 15664395, 15755875, 21745389, 15322248 and 48 more
- PTH1R (parathyroid hormone 1 receptor): ExTRI2; PMID 15368367
- PTK2: ExTRI2 (8 up, 1 down); PMID 20378826, 26251180, 14712218, 22064833, 10187851, 8694818, 36799263, 8631827
- PTK2B: ExTRI2 (62 up, 3 down); PMID 11007949, 15224190, 9484781, 19043747, 10578066, 23965747, 17167223, 17126402 and 105 more
- PTPN1: ExTRI2 (2 up, 1 down); PMID 17762161, 18716132, 22962253
- PTTG1: ExTRI2; PMID 15922332
- PTX3: ExTRI2; PMID 31795454
- PXN: ExTRI2 (4 up, 0 down); PMID 15047866, 8631827, 14712218, 17192284
- RAB11A: ExTRI2; PMID 17158030
- RAB3A: ExTRI2; PMID 11074007
- RAC1: ExTRI2 (17 up, 0 down); PMID 9804788, 10891487, 30594931, 34639094, 22049212, 15836616, 11960367, 20808927 and 16 more
- RAC2: ExTRI2 (3 up, 0 down); PMID 10734042, 15817676, 18662984
- RAD51: ExTRI2 (2 up, 0 down); PMID 26921637, 22399496, 20855443
- RAE1: ExTRI2; PMID 21966273
- RAF1: ExTRI2 (4 up, 0 down); PMID 10801448, 10712905, 10066754, 11259591
- RALA: ExTRI2 (5 up, 0 down); PMID 21148297, 17765682, 10419502
- RAP1A: ExTRI2 (3 up, 0 down); PMID 15782128, 16380154, 14516797, 19497060
- RAP1B: ExTRI2 (3 up, 0 down); PMID 15863506, 9354853, 35514261
- RAP2B: ExTRI2; PMID 15613030
- REL: ExTRI2; PMID 11278885
- RELB: ExTRI2; PMID 23264622
- RELN: ExTRI2; PMID 27071537
- RETNLB: ExTRI2; PMID 18832447
- RHEB: ExTRI2; PMID 15809346
- RHOA: ExTRI2 (4 up, 1 down); PMID 17581634, 9804788, 22049212, 15371459, 19147496, 24638941, 20517637, 23084990 and 1 more
- RIPK1: ExTRI2; PMID 15369772, 19407827
- ROR1: ExTRI2; PMID 38213538
- RPS6KA2: ExTRI2 (5 up, 0 down); PMID 11237744, 11879570, 7777579, 37792325
- RPS6KB1: ExTRI2 (25 up, 1 down); PMID 16049009, 12733712, 18701475, 11341787, 9299479, 9388274, 15677443, 18826385 and 32 more
- RPS6KB2: ExTRI2; PMID 12087098
- S100A7: ExTRI2; PMID 20101226
- SCD: ExTRI2 (4 up, 0 down); PMID 16207839, 24135379, 31237701, 16162944
- SDHB (succinate dehydrogenase complex iron sulfur subunit B): ExTRI2; PMID 27856430
- SEC23IP: ExTRI2; PMID 8631827
- SELE: ExTRI2 (2 up, 1 down); PMID 16455066, 17256751, 11108718
- SELP: ExTRI2 (2 up, 0 down); PMID 31370072, 12649157
- SERPINE1: ExTRI2 (17 up, 3 down); PMID 17671970, 15569940, 11919188, 12745435, 11440977, 15968405, 17604327, 16569213 and 6 more
- SFRP2: ExTRI2; PMID 18466761
- SFTPB: ExTRI2 (3 up, 0 down); PMID 10867648
- SGK1: ExTRI2 (16 up, 2 down); PMID 26915296, 10357815, 17167223, 23019294, 20568246, 16081417, 16443776, 19961832 and 16 more
- SGK2: ExTRI2; PMID 15871460
- SGK3: ExTRI2 (3 up, 1 down); PMID 22576469, 11050396, 16888620, 27602769, 21084382, 26170971, 36531961
- SGTA: ExTRI2; PMID 25027991
- SH2B3: ExTRI2; PMID 16784840
- SIGIRR: ExTRI2; PMID 25620736
- SIRT1: ExTRI2 (2 up, 0 down); PMID 23357110, 22740055
- SKP2: ExTRI2; PMID 17483325, 16754685
- SLC12A1: ExTRI2; PMID 31070932
- SLC12A2: ExTRI2; PMID 31070932
- SLC12A6: ExTRI2; PMID 17133354
- SLC12A7: ExTRI2; PMID 17133354
- SLC16A7 (solute carrier family 16 member 7): ExTRI2; PMID 19794395
- SLC17A1: ExTRI2; PMID 34408667
- SLC1A1: ExTRI2 (2 up, 0 down); PMID 19418632, 10671571, 16800850, 12123836
- SLC1A2: ExTRI2 (4 up, 0 down); PMID 16573655, 10727511, 20152809
- SLC22A13: ExTRI2; PMID 34408667
- SLC22A8: ExTRI2; PMID 34408667
- SLC26A3: ExTRI2; PMID 22159277
- SLC2A1: ExTRI2 (7 up, 2 down); PMID 17141276, 27856430, 10085148, 17301289, 12532151, 16443776, 31237701, 36520801 and 3 more
- SLC2A4: ExTRI2 (13 up, 1 down); PMID 9895282, 31945607, 15777207, 9421370, 21646544, 19245652, 20519436, 35546813 and 8 more
- SLC4A4: ExTRI2; PMID 12533781
- SLC5A1: ExTRI2; PMID 12020744
- SLC5A5: ExTRI2 (7 up, 0 down); PMID 19351850, 15472226, 18319322
- SLC7A1: ExTRI2; PMID 15064952
- SLC9A1: ExTRI2 (2 up, 0 down); PMID 10672002, 12557155, 17404040
- SLC9A3: ExTRI2 (6 up, 0 down); PMID 11193592, 10713136, 12911544, 23275470, 19338654
- SMAD7 (SMAD family member 7): ExTRI2; PMID 19875456
- SMG1: ExTRI2; PMID 12070172
- SNAI1: ExTRI2 (5 up, 0 down); PMID 23424071, 23887626, 22957763, 30708951, 19681904
- SNAI2: ExTRI2 (3 up, 0 down); PMID 22911700, 25533622, 24984960
- SNCG: ExTRI2; PMID 20670935
- SOCS3: ExTRI2; PMID 22155101
- SOD2: ExTRI2 (3 up, 0 down); PMID 33842406, 15308628, 18032526
- SP7: ExTRI2 (3 up, 0 down); PMID 20872216
- SPARC: ExTRI2; PMID 36178526
- SPHK1 (sphingosine kinase 1): ExTRI2 (5 up, 0 down); PMID 17555548, 17686057, 17599053, 15993704, 20661259
- SPN: ExTRI2; PMID 18548087
- SPP1: ExTRI2 (12 up, 0 down); PMID 14716823, 12915117, 18722093, 15705860, 20427276, 18337582, 14764057, 21337710 and 3 more
- SPRR3: ExTRI2; PMID 25278290
- SRC: ExTRI2 (4 up, 0 down); PMID 25943101, 20378826, 11689445, 25682869
- SREBF1: ExTRI2 (7 up, 0 down); PMID 14514640, 10861205, 22459179, 20130133, 15187085, 12531699, 23259857, 16162944 and 1 more
- SRF: ExTRI2; PMID 9484781, 12051724
- SSH1: ExTRI2; PMID 26486174
- ST8SIA3: ExTRI2; PMID 16643848
- STAM2: ExTRI2; PMID 27383625
- STAT3: ExTRI2 (5 up, 0 down); PMID 12589944, 15590660, 12075433, 17008315
- STC1: ExTRI2 (2 up, 0 down); PMID 20827662, 32162740
- STK38: ExTRI2; PMID 22142472
- STRN: ExTRI2; PMID 30138337
- SUV39H1: ExTRI2; PMID 27373678
- SYK: ExTRI2 (2 up, 0 down); PMID 35573643, 10601705
- TAC1: ExTRI2; PMID 17409218
- TAS2R63P: ExTRI2; PMID 28886153, 16939811
- TBC1D4 (TBC1 domain family member 4): ExTRI2; PMID 20526383, 16319959
- TCF4: ExTRI2; PMID 19190323
- TDO2: ExTRI2; PMID 17518606
- TERF1: ExTRI2; PMID 28417530
- TERT: ExTRI2; PMID 34374127, 31766427
- TFRC: ExTRI2 (4 up, 0 down); PMID 9149907
- TGFB1: ExTRI2 (6 up, 0 down); PMID 29637003, 16750184, 18057050, 30734973, 28627590, 17222412
- TGFB2: ExTRI2 (3 up, 0 down); PMID 20629536
- TGFBR2 (transforming growth factor beta receptor 2): ExTRI2 (5 up, 0 down); PMID 12794834, 12355490
- TGM2: ExTRI2 (6 up, 0 down); PMID 11854287, 22228808, 20080707, 12604597, 17460246
- THBD: ExTRI2 (2 up, 0 down); PMID 19091791
- TIAM1: ExTRI2; PMID 25101856, 11328805
- TIMP1: ExTRI2 (5 up, 2 down); PMID 11095246, 31837357, 11861377, 16107690, 15333786, 15707585, 15456694, 11687525
- TIMP2: ExTRI2; PMID 31401412
- TLR3: ExTRI2; PMID 19426550
- TLR4: ExTRI2 (2 up, 0 down); PMID 22929539, 21327582
- TLR7: ExTRI2; PMID 19426550
- TMPRSS11D: ExTRI2; PMID 17601799
- TNF: ExTRI2 (18 up, 4 down); PMID 17242187, 30378113, 21836068, 22771801, 25713983, 18322234, 10559228, 10464169 and 15 more
- TNFRSF10B (TNF receptor superfamily member 10b): ExTRI2; PMID 16023111
- TNFRSF11B: ExTRI2 (3 up, 0 down); PMID 12067713, 18565131, 25792280
- TNFRSF21 (TNF receptor superfamily member 21): ExTRI2; PMID 38137543
- TNFRSF6B: ExTRI2 (2 up, 0 down); PMID 19050262, 19483191
- TNFRSF8: ExTRI2; PMID 38137543
- TNFRSF9 (TNF receptor superfamily member 9): ExTRI2; PMID 38137543
- TNFSF10: ExTRI2 (4 up, 4 down); PMID 17892398, 12140294, 10502402
- TNFSF11 (TNF superfamily member 11): ExTRI2; PMID 21401926, 25792280
- TNFSF13B: ExTRI2 (4 up, 0 down); PMID 20089415
- TNIP2: ExTRI2; PMID 12933576
- TNNI3: ExTRI2; PMID 19801490
- TNNT2: ExTRI2; PMID 19801490
- TRAIP: ExTRI2; PMID 21068752
- TRIB3: ExTRI2 (4 up, 0 down); PMID 16129579, 28871113
- TRIM63: ExTRI2; PMID 20397318, 35704697
- TRPC6: ExTRI2 (3 up, 0 down); PMID 18258814, 21487005, 26858457, 29141922
- TRPM8: ExTRI2; PMID 29102663
- TRPV2: ExTRI2 (5 up, 0 down); PMID 16533525, 31453646, 25616727
- TRPV4: ExTRI2; PMID 32555397
- TSC2: ExTRI2 (3 up, 0 down); PMID 12468542, 12438239, 34462379, 24612393
- TWIST1: ExTRI2; PMID 30708951, 31766427
- TXN: ExTRI2 (2 up, 0 down); PMID 12832036, 30796965
- UBASH3B: ExTRI2 (2 up, 0 down); PMID 7777579, 7797543
- UCN2: ExTRI2; PMID 23579487
- UCP1: ExTRI2 (4 up, 0 down); PMID 9618150, 12525499
- UCP3: ExTRI2 (2 up, 0 down); PMID 14690534
- UGDH: ExTRI2; PMID 18717819
- ULK1: ExTRI2; PMID 30961637
- USF1: ExTRI2; PMID 21873430
- VAV2: ExTRI2; PMID 16170364, 12955089
- VCAM1: ExTRI2 (16 up, 4 down); PMID 19520742, 16317091, 12805078, 16709959, 22561298, 11849381, 12105209, 17100776 and 12 more
- VCAN: ExTRI2; PMID 15668231
- VEGFA: ExTRI2 (137 up, 6 down); PMID 21357506, 17970212, 12482909, 23390317, 12356354, 11440977, 10197615, 17483438 and 122 more
- VGF (VGF nerve growth factor inducible): ExTRI2 (2 up, 0 down); PMID 25542689
- VIM: ExTRI2 (3 up, 0 down); PMID 21138482, 17016644, 16912176, 22906492, 30450012, 9645945
- WAS: ExTRI2 (3 up, 0 down); PMID 19561083, 10590061
- WNT5A: ExTRI2 (5 up, 0 down); PMID 24331994, 25303486
- WT1: ExTRI2; PMID 17728783
- XIAP: ExTRI2 (9 up, 2 down); PMID 15339911, 21816851, 36108738, 23222509, 17721914, 17150964, 19407827, 12970762 and 4 more
- ZC3H12A: ExTRI2; PMID 26608530
- ZEB1 (zinc finger E-box binding homeobox 1): ExTRI2 (2 up, 0 down); PMID 26098771, 22906492, 27041571
- ZHX2: ExTRI2; PMID 10801448, 14996702, 8576262
- ZNF143: ExTRI2 (4 up, 0 down); PMID 20733350, 21909943
- ZNF217: ExTRI2; PMID 16203743

Repressed targets (173):
- ABCA6: ExTRI2; PMID 24028821
